MNXR196447: thiophene-2-carbonyl-CoA monooxygenase

Reaction: 5-hydroxythiophene-2-carbonyl-CoA + Acceptor + H2O = a reduced two electron carrier + thiophene-2-carbonyl-CoA + O2
Not balanced or not checked.
Compounds:
- 5-hydroxythiophene-2-carbonyl-CoA (MNXM1369507; chebi:57358), C26H33N7O18P3S2, charge -5, SMILES CC(C)(COP(=O)([O-])OP(=O)([O-])OC[C@H]1O[C@@H](N2C=NC3=C2N=CN=C3N)[C@H](O)[C@@H]1OP(=O)([O-])[O-])[C@@H](O)C(=O)NCCC(=O)NCCSC(=O)C1=CC=C([O-])S1
- Acceptor (MNXM8975; keggC:C00028)
- H2O (WATER; mnx:WATER), H2O, charge 0, SMILES [H]O[H]
- a reduced two electron carrier (MNXM36; metacycM:Donor-H2), H4*, charge 0, SMILES [H][*]([H])([H])[H]
- thiophene-2-carbonyl-CoA (MNXM4846; chebi:57395), C26H34N7O17P3S2, charge -4, SMILES CC(C)(COP(=O)([O-])OP(=O)([O-])OC[C@H]1O[C@@H](N2C=NC3=C2N=CN=C3N)[C@H](O)[C@@H]1OP(=O)([O-])[O-])[C@@H](O)C(=O)NCCC(=O)NCCSC(=O)C1=CC=CS1
- O2 (MNXM735438; chebi:15379), O2, charge 0, SMILES O=O
EC numbers: 1.14.99.35 (thiophene-2-carbonyl-CoA monooxygenase)

The same reaction in each source database:
- MetaCyc 1.14.99.35-RXN: dioxygen + a reduced two electron carrier + thiophene-2-carbonyl-CoA => H2O + an oxidized electron carrier + 5-hydroxythiophene-2-carbonyl-CoA + H+
